Pathway figure: Crosstalk between inflammation and thrombosis
Paper: Role of Perinatal Inflammation in Neonatal Arterial Ischemic Stroke. Antoine Giraud, et al. Front Neurol. 2017;8:612. PMC5696351, F1

Caption: Crosstalk between inflammation and thrombosis. C-reactive protein (CRP) and proinflammatory cytokines [interleukin (IL-β), IL-6, tumor necrosis factor (TNF)-α] are mediators implicated in the materno-fetal inflammation (–). CRP increases tissue factor (TF) activity in vivo (). TNF-α induces the endothelium activation: the production of TF and release of von Willebrand factor (vWF)-propeptide (, ). Microparticles (MPs), released from platelets, macrophages, and endothelial cells upon activation (), trigger coagulation cascades via TF and vWF binding sites (). Activated mononuclear cells attract and activate platelets via TF inducible expression (–). Monocyte activation leads to TF-dependent thrombin generation and activation of coagulation (, ). Neutrophil extracellular traps (NET) regulate both inflammation and coagulation (). Proinflammatory cytokines and activated monocyte/macrophages are present within the wall of NAIS-susceptible arteries (). Glycosaminoglycan synthesis and anticoagulant activity is decreased under inflammation through TF pathway inhibitor and antithrombin interactions with their serine proteinases is impaired (, , ). Antithrombin activity is downregulated due to its consumption to counteract the mononuclear cells activation and thrombin generation (). Thrombomodulin is downregulated upon TNF-α exposure (, ). IL-1β and TNF-α contribute to vasoconstriction via the upregulation of endothelin-1 (–). Endothelin-1 increases superoxide anion production, cytokine release (), and induces prothrombotic effect close to the endothelin-1-induced vasospasm. The ductus arteriosus closure is triggered by a vasospasm caused by the decreased plasma concentrations in PGE2 and the increased O2 tension (, ). This mechanism could also happen in NAIS-susceptible fetal cerebral arteries. The thrombotic process is associated with the recruitment at the coagulation site of innate immune cells, this is the immunothrombosis. Thrombin induces the expression of proinflammatory cytokines and chemokines by the endothelial cells (). Platelets are also involved in the trapping and clearing of bacterial agents (, , ). Activated platelets support neutrophils and monocytes recruitment (e.g., through CXCL1, CXCL4, CXCL5, CCL3, CCL5, CCL7 expression), adhesion (e.g., platelet P-selectin, CD40 ligand expression), and activation [e.g., receptor expressed on myeloid cell (TREM)-1 induced proinflammatory activity] (, , ).
